Ombitasvir Action Pathway (SMP0125941, PW127513)

Organism: Homo sapiens
Category: Metabolite Pathway / Drug Action

Summary:
Ombitasvir is a direct acting antiviral agent used in combination with other antiviral agents for the treatment of Hepatitis C Virus (HCV) infections. Hepatitis C virus lipoviroparticles enter target hepatocytes via receptor-mediated endocytosis. The lipoviroparticles attach to LDL-R and SR-B1, and then the virus binds to CD81 and subsequently claudin-1 and occludin, which mediate the late steps of viral entry. The virus is internalized by clathrin-dependent endocytosis. RNA is released from the mature Hepatitis C virion and translated at the rough endoplasmic reticulum into a single Genome polyprotein. The genome polyprotein is cleaved by host and viral proteases into 10 viral proteins. The nucleocapsid protein core and the two envelope proteins E1 and E2 form the N terminus of the polyprotein and are the structural components of HCV virions. The precursor also gives rise to the viroporin p7 and six non-structural (NS) proteins Ombitasvir is an inhibitor of the Hepatitis C Virus (HCV) Nonstructural protein 5A, which is required for viral RNA replication and assembly of HCV virions. The exact mechanism of this protein is unknown. Viral RNA replication complexes localize to lipid raft-containing, detergent-resistant membranes created by the viral protein NS4B. For full viral replication and maturation, replication complexes need to be in close proximity to lipid droplets, which requires the protein nonstructural protein 5A. Without the Lipid Droplet due to inhibition of nonstructural protein 5A, full viral RNA replication is unable to occur. Envelope glycoproteins are acquired through budding into the endoplasmic reticulum lumen. The immature, non-infective virions are released via the cellular golgi apparatus.

Proteins:
Solute carrier organic anion transporter family member 1B1 (SLCO1B1, Q9Y6L6)

Compounds and other labels in the diagram:
Liver; Magnesium; Protein; Ribosome; Zinc (II) ion

References:
PMID 21497514, PMID 24400777, PMID 27179128, PMID 29126136, PMID 10358072, PMID 10601278, PMID 10644574